Organism: Homo sapiens

Complexes listed under this subunit:
- [this subunit] x2 [PDB; PDB:6n8s]

Subunit: LLGL2